PAK6: pathway-derived functional interactions
Reactome functional interaction network. Organism: Homo sapiens.

PAK6 acts on and is acted on by [activation, same complex, shared input] CDC42, RAC1.
PAK6 is acted on by [expression control] RAD21.
PAK6 is functionally linked, without direction, to [same complex, same reaction] CHRM1, CHRNA1.
PAK6 is functionally linked, without direction, to [same complex, shared input] LAMA3, LAMA5, LAMC1, LAMC2, RAPSN, RHOD, RHOH, RHOV.
PAK6 is functionally linked, without direction, to [same complex] AGRN, ARHGEF6, ARHGEF7, DAG1, DMD, ITGB1, JAK2, MUSK.